Organism: Drosophila melanogaster (Fruit fly)

Member: Glycogen [starch] synthase, gene Glys, UniProt Q9VFC8, EC 2.4.1.11
  [(1->4)-alpha-D-glucosyl](n) + UDP-alpha-D-glucose => [(1->4)-alpha-D-glucosyl](n+1) + UDP + H(+) [RHEA:18549]
  Location: Cytoplasmic vesicle, autophagosome
  Evidence for the pathway: by similarity

Pathway: glycogen biosynthesis (glycan biosynthesis) in Drosophila melanogaster (Fruit fly).
